A biochemical reaction

## Equation
(R)-3-Amino-2-methylpropanoate + Pyruvate <=> 2-Methyl-3-oxopropanoate + L-Alanine

## Compounds
Pyruvate (C00022, C3H4O3)
L-Alanine (C00041, C3H7NO2)
2-Methyl-3-oxopropanoate (C00349, C4H6O3)
(R)-3-Amino-2-methylpropanoate (C01205, C4H9NO2)

## Substrate-product pairs
Pyruvate / L-Alanine (RC00008)
2-Methyl-3-oxopropanoate / (R)-3-Amino-2-methylpropanoate (RC00160)

## Pathways
Valine, leucine and isoleucine degradation (map00280)

Name of this reaction: (R)-3-amino-2-methylpropanoate:pyruvate aminotransferase
KEGG reaction R02050

## Enzymes
(R)-3-amino-2-methylpropionate---pyruvate transaminase (EC 2.6.1.40)

## Orthologs
alanine-glyoxylate transaminase / (R)-3-amino-2-methylpropionate-pyruvate transaminase (AGXT2, K00827): human AGXT2; Arabidopsis AGT3, PYD4, AGT2

## Cross-references
RHEA: 18396
